Reaction: 2 malonyl-CoA (MNXM1106093) + 3-methylbutanoyl-CoA (MNXM1363975) + H(+) (MNXM1) = 2 CO2 (MNXM13) + 6-isobutyl-4-hydroxy-2-pyrone (MNXM14982) + 3 CoA (MNXM727276)
Mass and charge balanced.

The same reaction in each source database:
- MetaCyc: 2 malonyl-CoA + 3-methylbutanoyl-CoA + H+ => 6-isobutyl-4-hydroxy-2-pyrone + 3 coenzyme A + 2 CO2
- ModelSEED: 2 H+ + 2 Malonyl-CoA + Isovaleryl-CoA = 3 CoA + 2 CO2 + 6-isobutyl-4-hydroxy-2-pyrone

Names: RXN-7825.c
EC numbers: 2.3.1.-; 2.3.1.M47
Source identifiers: MetaCyc RXN-7825, ModelSEED rxn24464
MetaNetX MNXR122052
